# hsa-miR-3175

Organism: Homo sapiens
Source: miRTarBase
Content: experimentally tested microRNA to target interactions; genes are those of the organism named

Repressed targets with strong evidence (1):
- DCAF1 (DDB1 and CUL4 associated factor 1): Luciferase reporter assay, Western blotting, qRT-PCR, Immunoprecipitaion (IP), ELISA, RNA pull down assay (site UGCAGUGACGCAAGAGAGGGGC); PMID 34716304

Weak evidence from HITS-CLIP, PMID 19536157 (4):
ZNF101, TAOK1, HLX, SOWAHA

Weak evidence from HITS-CLIP, PMID 23313552 (6):
- GXYLT2 (glucoside xylosyltransferase 2)
- HBS1L (HBS1 like translational GTPase)
- MOB3A (MOB kinase activator 3A)
- SETD1A (SET domain containing 1A, histone lysine methyltransferase)
- SLC10A6 (solute carrier family 10 member 6)
- TSPYL1 (TSPY like 1)

Weak evidence from HITS-CLIP, PMID 23706177 (1):
- EVC (EvC ciliary complex subunit 1)

Weak evidence from HITS-CLIP, PMID 23824327 (9):
PLIN1, NR2F6, MOB1B, HEXA, NLRC3, MSI1, SYNJ2BP, CBS, SAMD9L

Weak evidence from HITS-CLIP, PMID 28735896 (1):
LHFPL4

Weak evidence from PAR-CLIP, PMID 20371350 (20):
- LPCAT3 (lysophosphatidylcholine acyltransferase 3)
- NAT10 (N-acetyltransferase 10)
- GPR173 (G protein-coupled receptor 173)
- HNRNPA3 (heterogeneous nuclear ribonucleoprotein A3)
- CACNA1C (calcium voltage-gated channel subunit alpha1 C)
- RGS19 (regulator of G protein signaling 19)
- ATG2A (autophagy related 2A)
- DCAF7 (DDB1 and CUL4 associated factor 7)
- RUNX3 (RUNX family transcription factor 3)
- KRT80 (keratin 80)
- IL21R (interleukin 21 receptor)
- SAMD14 (sterile alpha motif domain containing 14)
- TMEM109 (transmembrane protein 109)
- ATP6V1B1 (ATPase H+ transporting V1 subunit B1)
- CLSTN1 (calsyntenin 1)
- CPNE2 (copine 2)
- KLK10 (kallikrein related peptidase 10)
- GOSR1 (golgi SNAP receptor complex member 1)
- CC2D1B (coiled-coil and C2 domain containing 1B)
- PCSK9 (proprotein convertase subtilisin/kexin type 9)

Weak evidence from PAR-CLIP, PMID 21572407 (3):
- MYH2 (myosin heavy chain 2)
- PHF8 (PHD finger protein 8)
- ZNF410 (zinc finger protein 410)

Weak evidence from PAR-CLIP, PMID 22012620 (4):
ADRA2B, CLIP1, IER5, PFN1

Weak evidence from PAR-CLIP, PMID 22100165 (3):
GTPBP4, RGS6, SFRP1

Weak evidence from PAR-CLIP, PMID 22291592 (4):
RPS6KA2 DYRK1B ZBTB37 ADAMTS14

Weak evidence from PAR-CLIP, PMID 23446348 (9):
- BRIX1 (biogenesis of ribosomes BRX1)
- CDKN1B (cyclin dependent kinase inhibitor 1B)
- FAM168A (family with sequence similarity 168 member A)
- MAP7D1 (MAP7 domain containing 1)
- NAGK (N-acetylglucosamine kinase)
- PER1 (period circadian regulator 1)
- RTL8A (retrotransposon Gag like 8A)
- SPRING1 (SREBF pathway regulator in golgi 1)
- YIPF4 (Yip1 domain family member 4)

Weak evidence from PAR-CLIP, PMID 23592263 (136):
ANKRD45 FEM1A PTPRF NAT9 KDM6B LRRC45 ASPH PRRT2 UPK2 SLC19A3 NFAT5 CSTF2 C19orf47 IDS GATA6 FOXC1 VPS37C RALGAPA2 RASD1 IGFBP4 NECAB3 DUSP7 MBD4 BNC2 MCRIP1
FBXO40 UNC13A TTF2 RGP1 YWHAZ HLA-A UBTF HAND2 DAZAP2 ARRB1 LIMD2 LDOC1 GABPB1 EFNA1 MFRP FSTL4 SPRED1 AFF2 DDX6 EIF5AL1 C5orf24 VPS35 CASKIN1 HDAC5 PER3
KHSRP SLC48A1 RAPGEF1 ONECUT3 ZNF562 BARHL1 FAM234A ZMAT5 CALR CREBL2 DIRAS1 ZBTB7A PABPC1L2B SLC26A9 RAB2B PDZD4 LENG8 B4GALT5 MARCKSL1 NDUFA5 MYL12A PSME3 G3BP1 CARD10 HIC1
HHIP PLEKHA3 SYNGR1 PABPC1L2A TNPO2 HIC2 MRE11 AMOTL2 RBM28 SACK1H UBE4B MEX3A ZNF740 ELAVL3 ABCC5 GDF5-AS1 SHISA6 ENTHD1 TFAP2B CHST12 ASCL2 NACC1 RAC1 VPS52 FASTK
ICOSLG METTL6 AGO2 REXO2 TRAF6 PPM1L ZNF619 FTSJ3 LRP3 PSMD3 HACE1 IGF1R CITED4 ARHGEF2 PTPRE PRR12 LDB1 MSN CCDC77 RANBP10 ZNF8 RAB11B SUMO1 CCL22 ISCA1
IQSEC2 TACR3 TMPRSS5 ZNF561 TMEM81 MLLT1 KCTD2 ILRUN PRP4K PHYHIP ARIH1

Weak evidence from PAR-CLIP, PMID 24398324 (6):
- CCDC50 (coiled-coil domain containing 50)
- CREB3L2 (cAMP responsive element binding protein 3 like 2)
- CTC1 (CST telomere replication complex component 1)
- HOXC6 (homeobox C6)
- PCGF3 (polycomb group ring finger 3)
- SRCAP (Snf2 related CREBBP activator protein)

Weak evidence from PAR-CLIP, PMID 26701625 (58):
- ADGRB2 (adhesion G protein-coupled receptor B2)
- ADGRL1 (adhesion G protein-coupled receptor L1)
- AP1B1 (adaptor related protein complex 1 subunit beta 1)
- BRD2 (bromodomain containing 2)
- CAMTA2 (calmodulin binding transcription activator 2)
- CAPS (calcyphosine)
- CBX5 (chromobox 5)
- CD44 (CD44 molecule (IN blood group))
- CDKN1A (cyclin dependent kinase inhibitor 1A)
- CLU (clusterin)
- CLUH (CLUH binding protein of NUMT mRNA)
- COL18A1 (collagen type XVIII alpha 1 chain)
- DCAKD (dephospho-CoA kinase domain containing)
- DDA1 (DET1 and DDB1 associated 1)
- E2F1 (E2F transcription factor 1)
- EIF5A (eukaryotic translation initiation factor 5A)
- FAM53C (family with sequence similarity 53 member C)
- FKBP8 (FKBP prolyl isomerase 8)
- FOXO6 (forkhead box O6)
- GET3 (guided entry of tail-anchored proteins factor 3, ATPase)
- GPS1 (G protein pathway suppressor 1)
- GTPBP1 (GTP binding protein 1)
- HIGD2A (HIG1 hypoxia inducible domain family member 2A)
- HOXB6 (homeobox B6)
- HSP90B1 (heat shock protein 90 beta family member 1)
- ING4 (inhibitor of growth family member 4)
- KMT2D (lysine methyltransferase 2D)
- LASP1 (LIM and SH3 protein 1)
- MICOS10-NBL1 (MICOS10-NBL1 readthrough)
- MNT (MAX network transcriptional repressor)
- NAB2 (NGFI-A binding protein 2)
- NBL1 (NBL1, DAN family BMP antagonist)
- NCS1 (neuronal calcium sensor 1)
- NECTIN1 (nectin cell adhesion molecule 1)
- NFIC (nuclear factor I C)
- NPLOC4 (NPL4 homolog, ubiquitin recognition factor)
- NR1H2 (nuclear receptor subfamily 1 group H member 2)
- PALD1 (phosphatase domain containing paladin 1)
- PLD3 (phospholipase D family member 3)
- PLEKHM1 (pleckstrin homology and RUN domain containing M1)
- PPP2R5D (protein phosphatase 2 regulatory subunit B'delta)
- PTPA (protein phosphatase 2 phosphatase activator)
- RHBDD1 (rhomboid domain containing 1)
- SCAMP4 (secretory carrier membrane protein 4)
- SEC16A (SEC16 homolog A, endoplasmic reticulum export factor)
- SECISBP2L (SECIS binding protein 2 like)
- SENP2 (SUMO specific peptidase 2)
- SFN (stratifin)
- SH3BP1 (SH3 domain binding protein 1)
- SIN3A (SIN3 transcription regulator family member A)
- SMARCD1 (SWI/SNF related BAF chromatin remodeling complex subunit D1)
- SRF (serum response factor)
- SSU72 (SSU72 homolog, RNA polymerase II CTD phosphatase)
- TMEM54 (transmembrane protein 54)
- TOR4A (torsin family 4 member A)
- TRMU (tRNA mitochondrial 2-thiouridylase)
- WDR45B (WD repeat domain 45B)
- ZFP36 (ZFP36 zinc finger CCCH-type)

Weak evidence from PAR-CLIP, PMID 27292025 (10):
- MDK (midkine)
- GPRC5B (G protein-coupled receptor class C group 5 member B)
- MYBL2 (MYB proto-oncogene like 2)
- CLSTN2 (calsyntenin 2)
- MSC (musculin)
- TXNIP (thioredoxin interacting protein)
- NIPAL3 (NIPA like domain containing 3)
- SLC6A4 (solute carrier family 6 member 4)
- GIPC1 (GIPC PDZ domain containing family member 1)
- CCSER2 (coiled-coil serine rich protein 2)
